Network: DUOX2-generated H2O2 production
KEGG network element N00795, Homo sapiens
Type: Reference

## Definition
DUOXA2 -> DUOX2 -> H2O2

## Steps
Step 1: DUOXA2 activates DUOX2.
Step 2: DUOX2 leads to H2O2 (Hydrogen peroxide).

## Metabolites
- Hydrogen peroxide (C00027)

## Genes
- DUOXA2; dual oxidase maturation factor 2 (GeneID 405753)
- DUOX2; dual oxidase 2 (GeneID 50506)

## Network maps
- TRH-TSH-TH signaling (nt06322)

## Pathways
- Thyroid hormone synthesis (hsa04918)

## References
- Grasberger H and Refetoff S. Identification of the maturation factor for dual oxidase. Evolution of an eukaryotic operon equivalent. J Biol Chem 281:18269-72 (2006) PMID:16651268
- MacFie TS et al. DUOX2 and DUOXA2 form the predominant enzyme system capable of producing the reactive oxygen species H2O2 in active ulcerative colitis and are modulated by 5-aminosalicylic acid. Inflamm Bowel Dis 20:514-24 (2014) PMID:24492313
- Szanto I et al. H2O2 Metabolism in Normal Thyroid Cells and in Thyroid Tumorigenesis: Focus on NADPH Oxidases. Antioxidants (Basel) 8:126 (2019) PMID:31083324
